Pathway figure: Emerging signaling pathways in CSCs
Paper: Cancer Stem Cells: A Potential Breakthrough in HCC-Targeted Therapy. Yafei Wu, et al. Front Pharmacol. 2020;11:198. PMC7068598, F2
Text mining of the figure suggests these Homo sapiens genes: IGF2BP3, EGFR, MYC, MTOR, CTNNB1, STAT3, IL33, NANOG, MIR491, SMO, UNK, SIRT1

Caption: Emerging signaling pathways in CSCs. Silencing of both YAP1 and IGF2BP3 restores TGF-β signaling and eliminates drug resistance of CSCs. HBV X protein (HBx) promotes the initiation of CSC by promoting the expression of α-fetoprotein through the PI3K/AKT signaling pathway. Shp2 promotes CSC expansion and prognosis by activating β-catenin signaling. β-catenin interacts with TCF/LEF factors and induces transcriptional activity of Wnt signaling genes such as cyclin D1, c-Myc, and surviving. Chitosan promotes stem cell properties associated with Wnt-STAT3 signaling. miR-491 reduces the CSC-like properties of HCC via the NF-κB signaling pathway. Inhibition of miR-21 attenuates osteopontin (OPN) expression by blocking Notch and its downstream target transcription factor RUNX2/HES1. OPN also promotes CSC-like phenotypes via the integrin αvβ3–NF-κB–HIF-1α pathway.
